Summary of signaling pathways regulating cardiomyocyte proliferation
Molecular regulation of myocardial proliferation and regeneration. Lixia Zheng, et al. Cell Regen. 2021 Dec;10:13. PMC8021683, Fig. 1

Summary of signaling pathways regulating cardiomyocyte proliferation. Hippo/YAP signaling is inactive when p-YAP is bound to the dystrophin glycoprotein complex (DGC). Binding of Agrin to the DGC leads to the translocation of p-YAP to the cytoplasm, phosphorylation of YAP is regulated by the kinase complex (Mst1/Lats2/Salv), and dephosphorylation of p-YAP by PP1/PP2A or others results in YAP activation and translocation to the nucleus. FGF signaling activates the MAPK pathway and induces the expression of Dusp6, a negative regulator of pERK, and Dusp6 protein is post-transcriptionally modified and degraded by H2O2. The PI3K-AKT signaling is regulated by NRG1/ErbB2/4, periostin/integrin, small molecule carbocyclin, and Wnt signaling pathways, which fine-tune β-catenin activity and its translocation into the nucleus. Binding of ligands such as Delta/Jagged to Notch receptors leads to Notch intracellular domain (NICD) activation and translocation to the nucleus. Together with injury-induced activation of chromatin remodeling factor Brg1/Dnmt3ab, the Yap/pERK-β-catenin/NICD activation in the nucleus regulates the expression of cell-cycle regulators including cyclins and cyclin inhibitors

Automatic matches of the figure's words to Homo sapiens gene names (unchecked): NRG1, ERBB2, ERBB4, PDK1, GSK3B, APC, MST1, LATS2, CTNNB1, CCND1, TF, CDKN1C
